Regulon: PdhR regulon
Species: Shewanella sp W3-18-1
Database: RegPrecise 3
Biological process: Pyruvate metabolism
Effector: Pyruvate
Regulator family: GntR/Others
Regulator locus tag: Sputw3181_0525
Regulog: PdhR - Shewanellaceae
Regulator type: Transcription factor
Regulation mode: repressor
Size: 12 genes in 5 operons
Method: comparative genomics reconstruction; positions are relative to the first gene's start codon

Regulated operons:
- pflX. Site: AATTGGTCAGACCAATT at -202 (score 6.4). Genes: pflX (Sputw3181_1632): pyruvate formate lyase-related hypothetical transporter.
- pdhR-aceE-aceF-lpdA. Sites: AAATGGTCTGACCCCAT at -194 (score 4.4); AATTGGTAAGACCAATT at -38 (score 6.4). Genes: pdhR (Sputw3181_0525): Transcriptional repressor for pyruvate dehydrogenase complex, GntR family; aceE (Sputw3181_0526): Pyruvate dehydrogenase E1 component (EC 1.2.4.1); aceF (Sputw3181_0527): Dihydrolipoamide acetyltransferase component of pyruvate dehydrogenase complex (EC 2.3.1.12); lpdA (Sputw3181_0528): Dihydrolipoamide dehydrogenase of pyruvate dehydrogenase complex (EC 1.8.1.4) @ Dihydrolipoamide dehydrogenase (EC 1.8.1.4).
- oadG-oadA-oadB. Site: ACATGGTAAGACCAATT at -246 (score 5.6). Genes: oadG (Sputw3181_3136): Oxaloacetate decarboxylase gamma chain (EC 4.1.1.3); oadA (Sputw3181_3135): Oxaloacetate decarboxylase alpha chain (EC 4.1.1.3); oadB (Sputw3181_3134): Oxaloacetate decarboxylase beta chain (EC 4.1.1.3).
- pflB-pflA. Site: AATTGGTCTTACCAATT at -256 (score 6.4). Genes: pflB (Sputw3181_1631): Pyruvate formate-lyase (EC 2.3.1.54); pflA (Sputw3181_1630): Pyruvate formate-lyase activating enzyme (EC 1.97.1.4).
- aceB-aceA. Site: GTTTGGTCTGACCAATT at -144 (score 5.7). Genes: aceB (Sputw3181_2866): Malate synthase (EC 2.3.3.9); aceA (Sputw3181_2865): Isocitrate lyase (EC 4.1.3.1).
